Thiamine diphosphate biosynthesis in Chlorobium phaeobacteroides (strain DSM 266 / SMG 266 / 2430)

Class: Cofactor biosynthesis

Member: Thiazole synthase, gene thiG (Cpha266_0730), UniProt A1BEF7, EC 2.8.1.10
  [ThiS sulfur-carrier protein]-C-terminal-Gly-aminoethanethioate + 2-iminoacetate + 1-deoxy-D-xylulose 5-phosphate = [ThiS sulfur-carrier protein]-C-terminal Gly-Gly + 2-[(2R,5Z)-2-carboxy-4-methylthiazol-5(2H)-ylidene]ethyl phosphate + 2 H2O + H(+) [RHEA:26297]
  Location: Cytoplasm
  Function: Catalyzes the rearrangement of 1-deoxy-D-xylulose 5-phosphate (DXP) to produce the thiazole phosphate moiety of thiamine. Sulfur is provided by the thiocarboxylate moiety of the carrier protein ThiS. In vitro, sulfur can be provided by H(2)S.
  Evidence for the pathway: by sequence model

Sub-pathway: thiamine phosphate from 4-amino-2-methyl-5-diphosphomethylpyrimidine and 4-methyl-5-(2-phosphoethyl)-thiazole
Step 1 of 1: Thiamine-phosphate synthase, gene thiE (Cpha266_1532), UniProt A1BGM7, EC 2.5.1.3
  2-[(2R,5Z)-2-carboxy-4-methylthiazol-5(2H)-ylidene]ethyl phosphate + 4-amino-2-methyl-5-(diphosphooxymethyl)pyrimidine + 2 H(+) = thiamine phosphate + CO2 + diphosphate [RHEA:47844]
  2-(2-carboxy-4-methylthiazol-5-yl)ethyl phosphate + 4-amino-2-methyl-5-(diphosphooxymethyl)pyrimidine + 2 H(+) = thiamine phosphate + CO2 + diphosphate [RHEA:47848]
  4-methyl-5-(2-phosphooxyethyl)-thiazole + 4-amino-2-methyl-5-(diphosphooxymethyl)pyrimidine + H(+) = thiamine phosphate + diphosphate [RHEA:22328]
  Cofactors: Mg(2+)
  Function: Condenses 4-methyl-5-(beta-hydroxyethyl)thiazole monophosphate (THZ-P) and 2-methyl-4-amino-5-hydroxymethyl pyrimidine pyrophosphate (HMP-PP) to form thiamine monophosphate (TMP).
  Evidence for the pathway: by sequence model
